Lectin pathway of coagulation cascade, prothrombin to thrombin
KEGG network element N01315, Homo sapiens
Type: Reference

[Definition]
F2 -- ((MBL2,COLEC10/11,FCN)+MASP2) -> F2a

[Steps]
1) F2 is converted or moved to F2a (Thrombin) by ((MBL2,COLEC10/11,FCN)+MASP2) ((MBL2, (COLEC10, COLEC11), (FCN1, FCN2, FCN3))+MASP2).

[Metabolites]
  Thrombin (C00752)

[Genes]
  F2; coagulation factor II, thrombin (GeneID 2147)
  MBL2; mannose binding lectin 2 (GeneID 4153)
  COLEC10; collectin subfamily member 10 (GeneID 10584)
  COLEC11; collectin subfamily member 11 (GeneID 78989)
  FCN1; ficolin 1 (GeneID 2219)
  FCN2; ficolin 2 (GeneID 2220)
  FCN3; ficolin 3 (GeneID 8547)
  MASP2; mannan binding lectin serine peptidase 2 (GeneID 10747)

[Network maps]
  SARS coronavirus 2 (SARS-CoV-2) (nt06171)

[References]
  Krarup A et al. Simultaneous activation of complement and coagulation by MBL-associated serine protease 2. PLoS One 2:e623 (2007) doi:10.1371/journal.pone.0000623
  Wiegner R et al. Complement-coagulation crosstalk on cellular and artificial surfaces. Immunobiology 221:1073-9 (2016) doi:10.1016/j.imbio.2016.06.005
  Hess K et al. Effects of MASP-1 of the complement system on activation of coagulation factors and plasma clot formation. PLoS One 7:e35690 (2012) doi:10.1371/journal.pone.0035690
  Gulla KC et al. Activation of mannan-binding lectin-associated serine proteases leads to generation of a fibrin clot. Immunology 129:482-95 (2010) doi:10.1111/j.1365-2567.2009.03200.x
